Fluvastatin
Oryctolagus cuniculus, Comparative Toxicogenomics Database, MeSH D000077340

Fluvastatin results in increased expression of mRNA:
- NOS3 (PMID 11254905)
